MNXR186514: reaction in the MetaNetX namespace

Reaction: 20-hydroxy-5-O-mycaminosyltylactone (MNXM147750) + 2 Oxidized-ferredoxins (MNXM588581) + H2O (WATER) = 2 H(+) (MNXM1) + 2 Reduced-ferredoxins (MNXM681091) + 5-O-beta-D-mycaminosyltylactone (MNXM6932) + O2 (MNXM735438)
Mass and charge balanced.
Compounds:
- 20-hydroxy-5-O-mycaminosyltylactone (MNXM147750; metacycM:CPD-15946), C31H54NO9, charge 1, SMILES CC[C@H]1OC(=O)C[C@@H](O)[C@H](C)[C@@H](O[C@@H]2O[C@H](C)[C@@H](O)[C@H]([NH+](C)C)[C@H]2O)[C@@H](CCO)C[C@@H](C)C(=O)/C=C/C(C)=C/[C@@H]1C
- Oxidized-ferredoxins (MNXM588581; seedM:cpd27757), Fe2S2*8, charge 6, SMILES [*][*][Fe+3]1([*][*])S[Fe+3]([*][*])([*][*])S1
- H2O (WATER; mnx:WATER), H2O, charge 0, SMILES [H]O[H]
- H(+) (MNXM1; mnx:PROTON), H, charge 1, SMILES [H+]
- Reduced-ferredoxins (MNXM681091; seedM:cpd28082), Fe2S2*8, charge 5, SMILES [*][*][Fe+2]1([*][*])S[Fe+3]([*][*])([*][*])S1
- 5-O-beta-D-mycaminosyltylactone (MNXM6932; chebi:76802), C31H54NO8, charge 1, SMILES CC[C@H]1C[C@@H](C)C(=O)/C=C/C(C)=C/[C@H](C)[C@@H](CC)OC(=O)C[C@@H](O)[C@H](C)[C@H]1O[C@@H]1O[C@H](C)[C@@H](O)[C@H]([NH+](C)C)[C@H]1O
- O2 (MNXM735438; chebi:15379), O2, charge 0, SMILES O=O

The same reaction in each source database:
- ModelSEED rxn45805: O2 + 2 H+ + 5-O-beta-D-Mycaminosyltylactone + 2 Reduced-ferredoxins = H2O + 2 Oxidized-ferredoxins + 20-dehydro,23-deoxy-O-mycaminosyltylonolide
